Target: GNAI2
Organism: Homo sapiens
Identifier: P04899
Protein name: Guanine nucleotide-binding protein G(i) subunit alpha-2

Regulation collected from pathway and interaction resources:
1. CCR5 (C-C chemokine receptor type 5) activates GNAI2 [HPRD, KEGG-MEDICUS, TCRcuration, Wang; PMID 15251452, 10508237, 10644702, 15337520, 16183910, 17084806, 18538863, 23109003]
2. CXCR4 (C-X-C chemokine receptor type 4) activates GNAI2 [KEGG-MEDICUS, SIGNOR, TCRcuration, Wang; PMID 33073183, 10508237, 10644702, 15337520, 16183910, 17084806, 18538863, 23109003]
3. ARRB1 (Beta-arrestin-1) inhibits GNAI2 [TCRcuration; PMID 10508237, 10644702, 15337520, 16183910, 17084806, 18538863, 23109003]
4. ARRB2 (Beta-arrestin-2) inhibits GNAI2 [TCRcuration; PMID 10508237, 10644702, 15337520, 16183910, 17084806, 18538863, 23109003]
5. GRK2 (G protein-coupled receptor kinase 2) acts on GNAI2 [TCRcuration; PMID 10508237, 10644702, 15337520, 16183910, 17084806, 18538863, 23109003]
6. GRK3 (G protein-coupled receptor kinase 3) acts on GNAI2 [TCRcuration; PMID 10508237, 10644702, 15337520, 16183910, 17084806, 18538863, 23109003]
7. GRK4 (G protein-coupled receptor kinase 4) acts on GNAI2 [TCRcuration; PMID 10508237, 10644702, 15337520, 16183910, 17084806, 18538863, 23109003]
8. GRK5 (G protein-coupled receptor kinase 5) acts on GNAI2 [TCRcuration; PMID 10508237, 10644702, 15337520, 16183910, 17084806, 18538863, 23109003]
9. GRK6 (G protein-coupled receptor kinase 6) acts on GNAI2 [TCRcuration; PMID 10508237, 10644702, 15337520, 16183910, 17084806, 18538863, 23109003]
10. RGS19 (Regulator of G protein signaling 19) acts on GNAI2 [ACSN, HINT, HPRD, Lit-BM-17, SPIKE; PMID 12011974, 20562099, 8524874, 8986788, 17145710]
11. CXCR1 (C-X-C chemokine receptor type 1) activates GNAI2 [BioGRID, HPRD, MPPI, SPIKE, Wang; PMID 8662698, 8903513, 16189514]
12. CXCR5 (C-X-C chemokine receptor type 5) activates GNAI2 [HINT, IntAct, Lit-BM-17, SPIKE, Wang; PMID 15251452, 23773523, 25241761]
13. MTNR1A (Melatonin receptor type 1A) activates GNAI2 [HPRD, Ramilowski2015, SPIKE; PMID 10598579, 17215244, 17145710]
14. AGTR2 (Type-2 angiotensin II receptor) acts on GNAI2 [HPRD, Ramilowski2015; PMID 11055978, 8663053]
15. CHRM1 (Muscarinic acetylcholine receptor M1) acts on GNAI2 [HPRD, Ramilowski2015, SPIKE; PMID 8190105, 16189514]
16. EDNRA (Endothelin-1 receptor) acts on GNAI2 [Cellinker, HPRD, SPIKE; PMID 7882989, 16189514]
17. MAP3K3 (Mitogen-activated protein kinase kinase kinase 3) acts on GNAI2 [PhosphoPoint, SPIKE; PMID 14743216, 17145710]
18. SMO (Protein smoothened) activates GNAI2 [SIGNOR, Wang; PMID 16885213, 23074268]
19. TSHR (Thyrotropin receptor) acts on GNAI2 [HPRD, NetPath, Ramilowski2015; PMID 8552586, 17891229]
20. ADCY1 (Adenylate cyclase type 1) acts on GNAI2 [HPRD, Ramilowski2015; PMID 2121366]
21. ADRA2A (Alpha-2A adrenergic receptor) acts on GNAI2 [HPRD, Ramilowski2015; PMID 7887906]
22. ADRA2B (Alpha-2B adrenergic receptor) acts on GNAI2 [HPRD, Ramilowski2015; PMID 2169434]
23. CXCR2 (C-X-C chemokine receptor type 2) activates GNAI2 [HPRD, Wang; PMID 8662698]
24. DRD2 (Dopamine receptor D2) activates GNAI2 [HPRD, Ramilowski2015, Wang; PMID 10978845]
25. EDNRB (Endothelin receptor type B) activates GNAI2 [Cellinker, Wang; PMID 7882989]
26. EGFR (Epidermal growth factor receptor) acts on GNAI2 [HPRD, PhosphoPoint; PMID 11286993]
27. IGF1R (Insulin-like growth factor 1 receptor) acts on GNAI2 [Cellinker, HPRD, PhosphoPoint; PMID 11120746]
28. NFE2L2 (Nuclear factor erythroid 2-related factor 2) acts on GNAI2 [SPIKE; PMID 15640523]
29. OPRD1 (Delta-type opioid receptor) acts on GNAI2 [HPRD, Ramilowski2015; PMID 1671672]
30. PRKCE (Protein kinase C epsilon type) acts on GNAI2 [PhosphoSite, iPTMnet; PMID 20043990]
31. Signalling regulators without a cited paper, each activates GNAI2: ADRB2, PROKR1, PROKR2 [KEGG-MEDICUS]; AR, CCR1, CCR10, CCR2, CCR3, CCR4, CCR6, CCR7, CCR8, CCR9, CXCL12, CXCR3, CXCR6, LPAR1, PF4, XCR1 [Wang]; CX3CR1 [KEGG-MEDICUS, Wang]
32. Signalling regulators without a cited paper, each inhibits GNAI2: TBXA2R [Wang]
33. CEBPA (CCAAT/enhancer-binding protein alpha) induces transcription of GNAI2 [ExTRI, NTNU.Curated, PAZAR, DoRothEA confidence D; PMID 24580717]
34. Transcription factors without a cited paper, each regulates transcription of GNAI2: TFAP2A [HOCOMOCO, RegNetwork, TRED, DoRothEA confidence C]
35. hsa-miR-138-5p targets the mRNA of GNAI2 [miRTarBase; PMID 21079996]
36. hsa-miR-222-3p targets the mRNA of GNAI2 [miRTarBase; PMID 27811362]
37. hsa-miR-30d-5p targets the mRNA of GNAI2 [miRTarBase, miRecords; PMID 20054866]
38. Small molecules without a cited paper, each acts on GNAI2: 135565082, 23725625, 24958200, 9931954 [CancerDrugsDB]
39. Phosphorylation at Ser44 by PRKCE [PhosphoSite]
40. Phosphorylation at Ser144 by PRKCE [PhosphoSite]
41. Phosphorylation at Ser302 by PRKCE [PhosphoSite]
42. Binding partners, no direction known: CFTR [HINT, SPIKE; PMID 17110338, 26618866, 29924966, 17145710]; CXCL8 [HPRD, InnateDB; PMID 8662698]; EYA2 [HPRD, Lit-BM-17, SPIKE; PMID 10906137, 16189514]; GNB1 [HINT, IntAct, Lit-BM-17, Wang; PMID 16371464, 16782902, 29925945, 33961781, 34497422, 34556863, 35271311, 35365641, 35637350, 36717591, 37155313]; GNB4 [HINT, Lit-BM-17; PMID 16371464, 33961781, 26186194]; GPSM2 [DIP, HINT, HPRD, InnateDB, Lit-BM-17; PMID 7589456, 12748287, 8973305]; HSP90AB1 [Lit-BM-17, SPIKE; PMID 16263121, 25241761, 17145710]; MDFI [HPRD, InnateDB, IntAct, SPIKE; PMID 16189514, 25416956, 16713569]; NGB [HPRD, SPIKE; PMID 12860983, 16189514]; NUCB1 [HPRD, SPIKE; PMID 9647645, 16189514]; PLSCR1 [HPRD, SPIKE; PMID 16189514, 16713569]; RASD1 [HPRD, SPIKE; PMID 10471929, 10840027, 16189514]; RGS14 [HPRD, SPIKE; PMID 11387333, 16189514]; RGS4 [HPRD, SPIKE; PMID 9660808, 16189514]; RIC8A [HINT, HPRD, Lit-BM-17; PMID 12509430, 33961781, 26186194]; TTC1 [HPRD, InnateDB; PMID 12748287]; TUBA4A [HPRD, SPIKE; PMID 16169070, 17145710]

Intercellular roles and location: adhesion, cell adhesion, cell surface, cell surface ligand, intracellular, plasma membrane, receptor
SIGNOR pathways: Sonic Hedgehog
NetPath pathways: Corticotropin-releasing hormone (CRH); Ghrelin; Thyroid-stimulating hormone (TSH)
SignaLink pathways: Innate immune pathways; T-cell receptor